Equation: a long-chain fatty acyl-[mycocerosate synthase] + 3 (R)-methylmalonyl-CoA + 6 NADPH + 9 H(+) = trimethylated-mycocerosoyl-[mycocerosate synthase] + 3 CO2 + 6 NADP(+) + 3 CoA + 3 H2O
Left side:
- a long-chain fatty acyl-[mycocerosate synthase]: GENERIC:13239; reactive part O-(S-[long-chain fatty acyl]pantetheine-4'-phosphoryl)serine residue (CHEBI:133243)
- 3 x (R)-methylmalonyl-CoA [(R)-methylmalonyl-CoA(5−)]: CHEBI:57326; formula C25H35N7O19P3S, charge -5; SMILES C[C@H](C(=O)[O-])C(=O)SCCNC(=O)CCNC(=O)[C@H](O)C(C)(C)COP(=O)([O-])OP(=O)([O-])OC[C@H]1O[C@@H](n2cnc3c(N)ncnc32)[C@H](O)[C@@H]1OP(=O)([O-])[O-]
- 6 x NADPH [NADPH(4−)]: CHEBI:57783; formula C21H26N7O17P3, charge -4; SMILES NC(=O)C1=CN([C@@H]2O[C@H](COP(=O)([O-])OP(=O)([O-])OC[C@H]3O[C@@H](n4cnc5c(N)ncnc54)[C@H](OP(=O)([O-])[O-])[C@@H]3O)[C@@H](O)[C@H]2O)C=CC1
- 9 x H(+) [hydron]: CHEBI:15378; formula H, charge 1; SMILES [H+]
Right side:
- trimethylated-mycocerosoyl-[mycocerosate synthase]: GENERIC:12643; reactive part O-(S-[2R,4R,6R]-2,4,6-trimethyl-very-long-chain fatty acyl-pantetheine-4'-phosphoryl)serine residue (CHEBI:132570)
- 3 x CO2 [carbon dioxide]: CHEBI:16526; formula CO2, charge 0; SMILES O=C=O
- 3 x CoA [coenzyme A(4−)]: CHEBI:57287; formula C21H32N7O16P3S, charge -4; SMILES CC(C)(COP(=O)([O-])OP(=O)([O-])OC[C@H]1O[C@@H](n2cnc3c(N)ncnc32)[C@H](O)[C@@H]1OP(=O)([O-])[O-])[C@@H](O)C(=O)NCCC(=O)NCCS
- 3 x H2O [water]: CHEBI:15377; formula H2O, charge 0; SMILES O
- 6 x NADP(+) [NADP(3−)]: CHEBI:58349; formula C21H25N7O17P3, charge -3; SMILES NC(=O)c1ccc[n+]([C@@H]2O[C@H](COP(=O)([O-])OP(=O)([O-])OC[C@H]3O[C@@H](n4cnc5c(N)ncnc54)[C@H](OP(=O)([O-])[O-])[C@@H]3O)[C@@H](O)[C@H]2O)c1
Reaction SMILES (left to right): *N[C@@H](COP(=O)([O-])OCC(C)(C)[C@@H](O)C(=O)NCCC(=O)NCCSC(*)=O)C(*)=O.C[C@H](C(=O)[O-])C(=O)SCCNC(=O)CCNC(=O)[C@H](O)C(C)(C)COP(=O)([O-])OP(=O)([O-])OC[C@H]1O[C@@H](N2C=NC3=C2N=CN=C3N)[C@H](O)[C@@H]1OP(=O)([O-])[O-].C[C@H](C(=O)[O-])C(=O)SCCNC(=O)CCNC(=O)[C@H](O)C(C)(C)COP(=O)([O-])OP(=O)([O-])OC[C@H]1O[C@@H](N2C=NC3=C2N=CN=C3N)[C@H](O)[C@@H]1OP(=O)([O-])[O-].C[C@H](C(=O)[O-])C(=O)SCCNC(=O)CCNC(=O)[C@H](O)C(C)(C)COP(=O)([O-])OP(=O)([O-])OC[C@H]1O[C@@H](N2C=NC3=C2N=CN=C3N)[C@H](O)[C@@H]1OP(=O)([O-])[O-].NC(=O)C1=CN([C@@H]2O[C@H](COP(=O)([O-])OP(=O)([O-])OC[C@H]3O[C@@H](N4C=NC5=C4N=CN=C5N)[C@H](OP(=O)([O-])[O-])[C@@H]3O)[C@@H](O)[C@H]2O)C=CC1.NC(=O)C1=CN([C@@H]2O[C@H](COP(=O)([O-])OP(=O)([O-])OC[C@H]3O[C@@H](N4C=NC5=C4N=CN=C5N)[C@H](OP(=O)([O-])[O-])[C@@H]3O)[C@@H](O)[C@H]2O)C=CC1.NC(=O)C1=CN([C@@H]2O[C@H](COP(=O)([O-])OP(=O)([O-])OC[C@H]3O[C@@H](N4C=NC5=C4N=CN=C5N)[C@H](OP(=O)([O-])[O-])[C@@H]3O)[C@@H](O)[C@H]2O)C=CC1.NC(=O)C1=CN([C@@H]2O[C@H](COP(=O)([O-])OP(=O)([O-])OC[C@H]3O[C@@H](N4C=NC5=C4N=CN=C5N)[C@H](OP(=O)([O-])[O-])[C@@H]3O)[C@@H](O)[C@H]2O)C=CC1.NC(=O)C1=CN([C@@H]2O[C@H](COP(=O)([O-])OP(=O)([O-])OC[C@H]3O[C@@H](N4C=NC5=C4N=CN=C5N)[C@H](OP(=O)([O-])[O-])[C@@H]3O)[C@@H](O)[C@H]2O)C=CC1.NC(=O)C1=CN([C@@H]2O[C@H](COP(=O)([O-])OP(=O)([O-])OC[C@H]3O[C@@H](N4C=NC5=C4N=CN=C5N)[C@H](OP(=O)([O-])[O-])[C@@H]3O)[C@@H](O)[C@H]2O)C=CC1.[H+].[H+].[H+].[H+].[H+].[H+].[H+].[H+].[H+]>>*C[C@@H](C)C[C@@H](C)C[C@@H](C)C(=O)SCCNC(=O)CCNC(=O)[C@H](O)C(C)(C)COP(=O)([O-])OC[C@H](N*)C(*)=O.O=C=O.O=C=O.O=C=O.NC(=O)C1=CC=C[N+]([C@@H]2O[C@H](COP(=O)([O-])OP(=O)([O-])OC[C@H]3O[C@@H](N4C=NC5=C4N=CN=C5N)[C@H](OP(=O)([O-])[O-])[C@@H]3O)[C@@H](O)[C@H]2O)=C1.NC(=O)C1=CC=C[N+]([C@@H]2O[C@H](COP(=O)([O-])OP(=O)([O-])OC[C@H]3O[C@@H](N4C=NC5=C4N=CN=C5N)[C@H](OP(=O)([O-])[O-])[C@@H]3O)[C@@H](O)[C@H]2O)=C1.NC(=O)C1=CC=C[N+]([C@@H]2O[C@H](COP(=O)([O-])OP(=O)([O-])OC[C@H]3O[C@@H](N4C=NC5=C4N=CN=C5N)[C@H](OP(=O)([O-])[O-])[C@@H]3O)[C@@H](O)[C@H]2O)=C1.NC(=O)C1=CC=C[N+]([C@@H]2O[C@H](COP(=O)([O-])OP(=O)([O-])OC[C@H]3O[C@@H](N4C=NC5=C4N=CN=C5N)[C@H](OP(=O)([O-])[O-])[C@@H]3O)[C@@H](O)[C@H]2O)=C1.NC(=O)C1=CC=C[N+]([C@@H]2O[C@H](COP(=O)([O-])OP(=O)([O-])OC[C@H]3O[C@@H](N4C=NC5=C4N=CN=C5N)[C@H](OP(=O)([O-])[O-])[C@@H]3O)[C@@H](O)[C@H]2O)=C1.NC(=O)C1=CC=C[N+]([C@@H]2O[C@H](COP(=O)([O-])OP(=O)([O-])OC[C@H]3O[C@@H](N4C=NC5=C4N=CN=C5N)[C@H](OP(=O)([O-])[O-])[C@@H]3O)[C@@H](O)[C@H]2O)=C1.CC(C)(COP(=O)([O-])OP(=O)([O-])OC[C@H]1O[C@@H](N2C=NC3=C2N=CN=C3N)[C@H](O)[C@@H]1OP(=O)([O-])[O-])[C@@H](O)C(=O)NCCC(=O)NCCS.CC(C)(COP(=O)([O-])OP(=O)([O-])OC[C@H]1O[C@@H](N2C=NC3=C2N=CN=C3N)[C@H](O)[C@@H]1OP(=O)([O-])[O-])[C@@H](O)C(=O)NCCC(=O)NCCS.CC(C)(COP(=O)([O-])OP(=O)([O-])OC[C@H]1O[C@@H](N2C=NC3=C2N=CN=C3N)[C@H](O)[C@@H]1OP(=O)([O-])[O-])[C@@H](O)C(=O)NCCC(=O)NCCS.[H]O[H].[H]O[H].[H]O[H]
Status: approved, chemically balanced.

Enzymes curated in Swiss-Prot (1 proteins, 1 organisms):
- Mycobacterium bovis (strain ATCC BAA-935 / AF2122/97): mas (Q02251; experimental; PMID:3880746)

Literature: PMID:3880746, PMID:1527058, PMID:24831705, PMID:15749014

Enzyme classification: EC 2.3.1.111, mycocerosate synthase
Cross-references: MetaCyc RXN-18051
Rhea entry RHEA:50352.
